Reaction: NADP(+) + N-hydroxy-L-tetrahomomethionine + H2O = L-tetrahomomethionine + O2 + NADPH
Mass and charge balanced.
Compounds:
- NADP(+) (MNXM5; chebi:58349), C21H25N7O17P3, charge -3, SMILES NC(=O)C1=CC=C[N+]([C@@H]2O[C@H](COP(=O)([O-])OP(=O)([O-])OC[C@H]3O[C@@H](N4C=NC5=C4N=CN=C5N)[C@H](OP(=O)([O-])[O-])[C@@H]3O)[C@@H](O)[C@H]2O)=C1
- N-hydroxy-L-tetrahomomethionine (MNXM736767; chebi:134668), C9H18NO3S, charge -1, SMILES CSCCCCCC[C@H](NO)C(=O)[O-]
- H2O (WATER; mnx:WATER), H2O, charge 0, SMILES [H]O[H]
- L-tetrahomomethionine (MNXM730745; chebi:134634), C9H19NO2S, charge 0, SMILES CSCCCCCC[C@H]([NH3+])C(=O)[O-]
- O2 (MNXM735438; chebi:15379), O2, charge 0, SMILES O=O
- NADPH (MNXM738702; chebi:57783), C21H26N7O17P3, charge -4, SMILES NC(=O)C1=CN([C@@H]2O[C@H](COP(=O)([O-])OP(=O)([O-])OC[C@H]3O[C@@H](N4C=NC5=C4N=CN=C5N)[C@H](OP(=O)([O-])[O-])[C@@H]3O)[C@@H](O)[C@H]2O)C=CC1

The same reaction in each source database:
- ModelSEED: NADPH + O2 + Tetrahomomethionine = H2O + NADP + N-hydroxy-tetrahomomethionine

Names: RXN-12989.c
EC numbers: 1.14.13.-
Source identifiers: ModelSEED rxn23292
MetaNetX MNXR176544
